Folate biosynthetic pathway in Plasmodium falciparum
Transition-state inhibitors of purine salvage and other prospective enzyme targets in malaria. Rodrigo G. Ducati, et al. Future Med Chem. ;5(11):10.4155/fmc.13.51. PMC3819805, Figure 11

Candidate Homo sapiens genes, from OCR of the figure and alias matching: GCH1, DHPS, DHFR
